Participants:
- a ganglioside GM2 [N-acetyl-β-D-galactosaminyl-(1→4)-[α-N-acetylneuraminyl-(2→3)]-β-D-galactosyl-(1→4)-β-D-glucosyl-(1↔1)-ceramide(1−)]: CHEBI:79218; formula C35H56N3O26R2, charge -1; SMILES *C(=O)N[C@@H](CO[C@@H]1O[C@H](CO)[C@@H](O[C@@H]2O[C@H](CO)[C@H](O[C@@H]3O[C@H](CO)[C@H](O)[C@H](O)[C@H]3NC(C)=O)[C@H](O[C@]3(C(=O)[O-])C[C@H](O)[C@@H](NC(C)=O)[C@H]([C@H](O)[C@H](O)CO)O3)[C@H]2O)[C@H](O)[C@H]1O)[C@@H](*)O
- UDP-alpha-D-galactose [UDP-α-D-galactose(2−)]: CHEBI:66914; formula C15H22N2O17P2, charge -2; SMILES O=c1ccn([C@@H]2O[C@H](COP(=O)([O-])OP(=O)([O-])O[C@H]3O[C@H](CO)[C@H](O)[C@H](O)[C@H]3O)[C@@H](O)[C@H]2O)c(=O)[nH]1
- a ganglioside GM1 [α-N-acetylneuraminosyl-(2→3)-[β-D-galactosyl-(1→3)-N-acetyl-β-D-galactosaminyl-(1→4)]-β-D-galactosyl-(1→4)-β-D-glucosyl-(1↔1')-ceramide(1−)]: CHEBI:82639; formula C41H66N3O31R2, charge -1; SMILES *C(=O)N[C@@H](CO[C@@H]1O[C@H](CO)[C@@H](O[C@@H]2O[C@H](CO)[C@H](O[C@@H]3O[C@H](CO)[C@H](O)[C@H](O[C@@H]4O[C@H](CO)[C@H](O)[C@H](O)[C@H]4O)[C@H]3NC(C)=O)[C@H](O[C@]3(C(=O)[O-])C[C@H](O)[C@@H](NC(C)=O)[C@H]([C@H](O)[C@H](O)CO)O3)[C@H]2O)[C@H](O)[C@H]1O)[C@@H](*)O
- UDP [UDP(3−)]: CHEBI:58223; formula C9H11N2O12P2, charge -3; SMILES O=c1ccn([C@@H]2O[C@H](COP(=O)([O-])OP(=O)([O-])[O-])[C@@H](O)[C@H]2O)c(=O)[nH]1
- H(+) [hydron]: CHEBI:15378; formula H, charge 1; SMILES [H+]
Reaction SMILES (left to right): *C(=O)N[C@@H](CO[C@@H]1O[C@H](CO)[C@@H](O[C@@H]2O[C@H](CO)[C@H](O[C@@H]3O[C@H](CO)[C@H](O)[C@H](O)[C@H]3NC(C)=O)[C@H](O[C@]3(C(=O)[O-])C[C@H](O)[C@@H](NC(C)=O)[C@]([H])([C@H](O)[C@H](O)CO)O3)[C@H]2O)[C@H](O)[C@H]1O)[C@@H](*)O.O=C1C=CN([C@@H]2O[C@H](COP(=O)([O-])OP(=O)([O-])O[C@H]3O[C@H](CO)[C@H](O)[C@H](O)[C@H]3O)[C@@H](O)[C@H]2O)C(=O)N1>>*C(=O)N[C@@H](CO[C@@H]1O[C@H](CO)[C@@H](O[C@@H]2O[C@H](CO)[C@H](O[C@@H]3O[C@H](CO)[C@H](O)[C@H](O[C@@H]4O[C@H](CO)[C@H](O)[C@H](O)[C@H]4O)[C@H]3NC(C)=O)[C@H](O[C@]3(C(=O)[O-])C[C@H](O)[C@@H](NC(C)=O)[C@]([H])([C@H](O)[C@H](O)CO)O3)[C@H]2O)[C@H](O)[C@H]1O)[C@@H](*)O.O=C1C=CN([C@@H]2O[C@H](COP(=O)([O-])OP(=O)([O-])[O-])[C@@H](O)[C@H]2O)C(=O)N1.[H+]
Status: approved, chemically balanced.

Enzymes curated in Swiss-Prot (4 proteins, 4 organisms):
- Mus musculus (Mouse): B3galt4, Beta-1,3-galactosyltransferase 4 (Q9Z0F0; physiological direction left-to-right; experimental; PMID:10502288)
- Canis lupus familiaris (Dog) (Canis familiaris): B3GALT4, Beta-1,3-galactosyltransferase 4 (Q5TJE8; physiological direction left-to-right; by similarity)
- Homo sapiens (Human): B3GALT4, Beta-1,3-galactosyltransferase 4 (O96024; physiological direction left-to-right; by similarity)
- Rattus norvegicus (Rat): B3galt4, Beta-1,3-galactosyltransferase 4 (O88178; physiological direction left-to-right; by similarity)

Literature: PMID:9582303, PMID:9312075, PMID:4987145, PMID:10502288, PMID:5484669

These participants make up RHEA:48280: a ganglioside GM2 + UDP-alpha-D-galactose = a ganglioside GM1 + UDP + H(+)
General form of 1 reaction(s):
- a ganglioside GM2 (d18:1(4E)) + UDP-alpha-D-galactose = a ganglioside GM1 (d18:1(4E)) + UDP + H(+) (RHEA:16773)
